# hsa-miR-7113-5p

Organism: Homo sapiens
Source: miRTarBase
Content: experimentally tested microRNA to target interactions; genes are those of the organism named

Repressed targets with strong evidence (1):
- WNT10B (Wnt family member 10B): ELISA, Immunoprecipitaion (IP), Microarray, Western blotting (site CAAGGUCACUCUUGGUCCCUGGA); PMID 33189141

Weak evidence from HITS-CLIP, PMID 19536157 (10):
ACOT2, MPPE1, SNRPD1, C6orf89, ASCL2, TBC1D22B, SIT1, DMRT2, TSPAN11, TMEM151B

Weak evidence from HITS-CLIP, PMID 23313552 (4):
AAR2, BRIX1, CERK, CTNNBIP1

Weak evidence from HITS-CLIP, PMID 23706177 (1):
CIITA

Weak evidence from HITS-CLIP, PMID 23824327 (24):
- IPCEF1 (interaction protein for cytohesin exchange factors 1)
- OXSR1 (oxidative stress responsive kinase 1)
- TNFRSF13C (TNF receptor superfamily member 13C)
- RSKR (ribosomal protein S6 kinase related)
- AQR (aquarius intron-binding spliceosomal factor)
- QRSL1 (glutaminyl-tRNA amidotransferase subunit QRSL1)
- KLHL3 (kelch like family member 3)
- LUC7L2 (LUC7 like 2, pre-mRNA splicing factor)
- BHLHE40 (basic helix-loop-helix family member e40)
- SPNS2 (SPNS lysolipid transporter 2, sphingosine-1-phosphate)
- LIPC (lipase C, hepatic type)
- MAPKBP1 (mitogen-activated protein kinase binding protein 1)
- ZDHHC5 (zDHHC palmitoyltransferase 5)
- WIPF3 (WAS/WASL interacting protein family member 3)
- CCDC85C (coiled-coil domain containing 85C)
- ZNF417 (zinc finger protein 417)
- GRK4 (G protein-coupled receptor kinase 4)
- FMC1-LUC7L2 (FMC1-LUC7L2 readthrough)
- SRCIN1 (SRC kinase signaling inhibitor 1)
- SLC35D4 (solute carrier family 35 member D4)
- PCDHA6 (protocadherin alpha 6)
- TMEM178B (transmembrane protein 178B)
- SLC35E4 (solute carrier family 35 member E4)
- NFASC (neurofascin)

Weak evidence from PAR-CLIP, PMID 20371350 (3):
BCL7A, HES6, ZNF277

Weak evidence from PAR-CLIP, PMID 21572407 (3):
BAZ2A, DUSP28, RAB34

Weak evidence from PAR-CLIP, PMID 22012620 (5):
- TMEM184B (transmembrane protein 184B)
- EDA2R (ectodysplasin A2 receptor)
- MED28 (mediator complex subunit 28)
- NONO (non-POU domain containing octamer binding)
- ABCB6 (ATP binding cassette subfamily B member 6 (LAN blood group))

Weak evidence from PAR-CLIP, PMID 22291592 (1):
LTBP2

Weak evidence from PAR-CLIP, PMID 23446348 (3):
ANKRD23, E2F1, RPL18

Weak evidence from PAR-CLIP, PMID 23592263 (47):
PNRC1, SCO1, KLF13, SIN3B, NACC1, ZNF134, SAA1, SND1, WNT7B, TTF2, HMGXB3, BTG2, BZW1, AMD1, MSN, KIF2C, CCL11, UPK3BL1, SCD, STAT3, DNLZ, ZNF8, ZFAND2B, NGFR, RAD50,
ZNF500, GTPBP10, FSCN1, RBM28, CHSY1, MIDEAS, PNPLA6, ST7L, NUFIP2, NLGN2, BCAT1, RAB2B, H2AC12, POLR2J3, FN3KRP, LRP10, CNNM4, ACVR1B, SRSF1, SNAP23, C8orf58, TJP3

Weak evidence from PAR-CLIP, PMID 24398324 (2):
ZFP36L1, VAV3

Weak evidence from PAR-CLIP, PMID 26701625 (35):
- MAFG (MAF bZIP transcription factor G)
- CDC37 (cell division cycle 37, HSP90 cochaperone)
- ZBTB37 (zinc finger and BTB domain containing 37)
- BRD2 (bromodomain containing 2)
- GIPC1 (GIPC PDZ domain containing family member 1)
- G6PD (glucose-6-phosphate dehydrogenase)
- CMTM4 (CKLF like MARVEL transmembrane domain containing 4)
- CASTOR2 (cytosolic arginine sensor for mTORC1 subunit 2)
- LRRC59 (leucine rich repeat containing 59)
- CSK (C-terminal Src kinase)
- TMX2 (thioredoxin related transmembrane protein 2)
- NFIC (nuclear factor I C)
- CNOT12 (CCR4-NOT transcription complex subunit 12)
- SEC22C (SEC22 homolog C, vesicle trafficking protein)
- LGALS3BP (galectin 3 binding protein)
- SBK1 (SH3 domain binding kinase 1)
- RAB43 (RAB43, member RAS oncogene family)
- ISY1-RAB43 (ISY1-RAB43 readthrough)
- FIBCD1 (fibrinogen C domain containing 1)
- TRIM28 (tripartite motif containing 28)
- RPL13A (ribosomal protein L13a)
- SCGB2A2 (secretoglobin family 2A member 2)
- FKBP8 (FKBP prolyl isomerase 8)
- COLGALT1 (collagen beta(1-O)galactosyltransferase 1)
- CDR2L (cerebellar degeneration related protein 2 like)
- MAZ (MYC associated zinc finger protein)
- KLHL21 (kelch like family member 21)
- NRBP1 (nuclear receptor binding protein 1)
- AGAP1 (ArfGAP with GTPase domain, ankyrin repeat and PH domain 1)
- NUMA1 (nuclear mitotic apparatus protein 1)
- RNH1 (ribonuclease/angiogenin inhibitor 1)
- MDFI (MyoD family inhibitor)
- FMNL3 (formin like 3)
- SCML2 (Scm polycomb group protein like 2)
- EIF5A (eukaryotic translation initiation factor 5A)

Weak evidence from PAR-CLIP, PMID 27292025 (10):
COX8A, MED7, MRRF, NFIX, INIP, RBSN, AKR7A2, RUBCNL, SOAT1, RPL41
